Abcg3: innate immunity interactions
Curated in InnateDB. Organism: Mus musculus.

- Abcg3 interacts with Irf8 (physical association; Abcg3 dna). chromatin immunoprecipitation array, macrophage, ascites, PMID 21731497